Organism: Rattus norvegicus
Source: CORUM
Purification: coimmunoprecipitation
Reference: PMID 10811609

Subunits (2):
- Nsfl1c (NSFL1 cofactor): NSFL1 cofactor p47
- Vcp (valosin-containing protein): Transitional endoplasmic reticulum ATPase

Complex: p47-Vcp complex
Ufd1/Npl4 and p47 compete for p97 binding and form alternative complexes in cytosol.
Synonyms: p47-p97 complex
Functions: intracellular protein transport; protein targeting; protein transport; vesicle fusion
